Curated chemical-gene interactions, Comparative Toxicogenomics Database (part 13 of 41)
Organism: Mus musculus

- [the compound co-treated with Dietary Sucrose] results in increased expression of ESRRA mRNA (PMID 28433925)
- ESRRA gene mutant form results in decreased susceptibility to the compound (PMID 21218783)
- Rosiglitazone inhibits the reaction [the compound results in decreased expression of ESRRA mRNA] (PMID 17456854)
- [the compound co-treated with Dietary Sucrose] results in increased expression of ETFA protein (PMID 39910959)
- [the compound co-treated with bisphenol A] results in decreased expression of ETNK2 mRNA (PMID 36632902)
- [the compound co-treated with bisphenol F] results in decreased expression of ETNK2 mRNA (PMID 36632902)
- [the compound co-treated with bisphenol AF] results in increased expression of ETNPPL mRNA (PMID 36632902)
- [the compound co-treated with Choline deficiency] results in decreased expression of ETNPPL mRNA (PMID 29246445)
- PANX1 gene mutant form inhibits the reaction [[the compound co-treated with Choline deficiency] results in decreased expression of ETNPPL mRNA] (PMID 29246445)
- Diethylhexyl Phthalate inhibits the reaction [[Streptozocin co-treated with the compound] results in decreased expression of EYA2 mRNA] (PMID 33484791)
- [Streptozocin co-treated with the compound] results in decreased expression of EYA2 mRNA (PMID 33484791)
- lac dye inhibits the reaction [the compound results in decreased expression of EZH2 mRNA] (PMID 36828244)
- [Streptozocin co-treated with the compound] results in increased expression of EZH2 mRNA (PMID 29127188)
- [Streptozocin co-treated with the compound] results in increased expression of EZH2 protein (PMID 29127188)
- argatroban inhibits the reaction [the compound results in increased expression of F2 protein] (PMID 22841818)
- 3,4,3',4'-tetrachlorobiphenyl inhibits the reaction [the compound results in increased expression of F5 mRNA] (PMID 19467301)
- the compound affects the reaction [TRPV1 protein affects the expression of FAAH mRNA] (PMID 31408376)
- the compound promotes the reaction [Chlorpyrifos results in decreased activity of FAAH protein] (PMID 29935250)
- FABP1 protein affects the susceptibility to the compound (PMID 17058218)
- torularhodin inhibits the reaction [the compound results in increased expression of FABP1 protein] (PMID 36234935)
- [the compound co-treated with Dietary Sucrose] results in decreased expression of FABP12 mRNA (PMID 28433925)
- [the compound co-treated with Dietary Sucrose] results in increased expression of FABP2 mRNA (PMID 28433925)
- [Dietary Sucrose co-treated with the compound] results in increased expression of FABP2 mRNA (PMID 39084266)
- torularhodin inhibits the reaction [the compound results in increased expression of FABP2 protein] (PMID 36234935)
- 7,14-dihydroxydocosa-4,8,10,12,16,19-hexaenoic acid inhibits the reaction [the compound results in decreased expression of FABP3 mRNA] (PMID 29414781)
- [the compound co-treated with perfluoro-n-nonanoic acid] results in increased expression of FABP3-PS1 mRNA (PMID 33483757)
- alisol B inhibits the reaction [[the compound co-treated with Carbon Tetrachloride] results in increased expression of FABP4 mRNA] (PMID 35745142)
- [the compound co-treated with Carbon Tetrachloride] results in increased expression of FABP4 mRNA (PMID 35745142)
- [the compound co-treated with Dietary Sucrose] results in increased expression of FABP4 protein (PMID 39910959)
- [the compound co-treated with Dietary Sugars] results in increased expression of FABP4 protein (PMID 28611668)
- [the compound co-treated with perfluorooctane sulfonic acid] results in increased expression of FABP4 mRNA (PMID 32979393)
- [the compound co-treated with Rosiglitazone] results in increased expression of FABP4 mRNA (PMID 18276752)
- [Dietary Sucrose co-treated with the compound co-treated with bisphenol A co-treated with Diethylhexyl Phthalate co-treated with Tetrachlorodibenzodioxin co-treated with 2,4,5,2',4',5'-hexachlorobiphenyl] results in increased expression of FABP4 mRNA (PMID 30722647)
- [Dietary Sucrose co-treated with the compound] results in increased expression of FABP4 mRNA (PMID 30722647)
- Diosgenin inhibits the reaction [the compound results in increased expression of FABP4 mRNA] (PMID 26408789)
- [hexabromocyclododecane co-treated with the compound] results in increased expression of FABP4 mRNA (PMID 24398136)
- [imidacloprid co-treated with the compound] results in decreased expression of FABP4 mRNA (PMID 33487623)
- [INT 131 co-treated with the compound co-treated with Dietary Sugars] results in increased expression of FABP4 mRNA (PMID 28611668)
- INT 131 inhibits the reaction [[the compound co-treated with Dietary Sugars] results in increased expression of FABP4 mRNA] (PMID 28611668)
- naringin inhibits the reaction [the compound results in increased expression of FABP4 mRNA] (PMID 22198281)
- [perfluorohexanesulfonic acid co-treated with the compound co-treated with Dietary Carbohydrates] results in increased expression of FABP4 mRNA (PMID 32991729)
- Plant Extracts inhibits the reaction [the compound results in increased expression of FABP4 mRNA] (PMID 22967722)
- [Rosiglitazone co-treated with the compound co-treated with Dietary Sugars] results in increased expression of FABP4 mRNA (PMID 28611668)
- Rosiglitazone inhibits the reaction [[the compound co-treated with Dietary Sugars] results in increased expression of FABP4 mRNA] (PMID 28611668)
- [Streptozocin co-treated with the compound] results in increased expression of FABP4 mRNA (PMID 29127188)
- alisol B inhibits the reaction [[the compound co-treated with Carbon Tetrachloride] results in increased expression of FABP5 mRNA] (PMID 35745142)
- [the compound co-treated with Carbon Tetrachloride] results in increased expression of FABP5 mRNA (PMID 35745142)
- [the compound co-treated with Quercetin] affects the expression of FABP5 mRNA (PMID 25047408)
- torularhodin inhibits the reaction [the compound results in decreased expression of FABP5 protein] (PMID 36234935)
- [the compound co-treated with Choline deficiency] results in increased expression of FABP7 mRNA (PMID 29246445)
- [the compound co-treated with Dietary Sucrose] results in increased expression of FABP7 mRNA (PMID 28433925)
- PANX1 gene mutant form inhibits the reaction [[the compound co-treated with Choline deficiency] results in increased expression of FABP7 mRNA] (PMID 29246445)
- [Streptozocin co-treated with the compound] results in increased expression of FABP7 mRNA (PMID 29127188)
- torularhodin inhibits the reaction [the compound results in decreased expression of FADD protein] (PMID 36234935)
- [the compound co-treated with ganoderic acid A] affects the expression of FADS2 mRNA (PMID 29852127)
- [the compound co-treated with Lovastatin] affects the expression of FADS2 mRNA (PMID 29852127)
- torularhodin inhibits the reaction [the compound results in increased expression of FAF1 protein] (PMID 36234935)
- 3,4,3',4'-tetrachlorobiphenyl inhibits the reaction [the compound results in increased expression of FAM107A mRNA] (PMID 19467301)
- 3,4,3',4'-tetrachlorobiphenyl inhibits the reaction [the compound results in increased expression of FAM107B mRNA] (PMID 19467301)
- [Streptozocin co-treated with the compound co-treated with Diethylhexyl Phthalate] results in decreased expression of FAM184A mRNA (PMID 33484791)
- Rimonabant inhibits the reaction [the compound results in increased expression of FAM199X mRNA] (PMID 19030233)
- FANCA gene mutant form results in increased susceptibility to the compound (PMID 22482891)
- FANCC gene mutant form results in increased susceptibility to the compound (PMID 22482891)
- 3,4,3',4'-tetrachlorobiphenyl inhibits the reaction [the compound results in increased expression of FANCE mRNA] (PMID 19467301)
- Rimonabant inhibits the reaction [the compound results in increased expression of FAR1 mRNA] (PMID 19030233)
- [butylbenzyl phthalate co-treated with the compound] results in increased expression of FAS mRNA (PMID 32905190)
- [the compound co-treated with Aurothioglucose] results in decreased expression of FAS protein (PMID 21382165)
- [Diethylhexyl Phthalate co-treated with the compound] results in increased expression of FAS mRNA (PMID 34303773)
- Escin inhibits the reaction [the compound results in increased expression of FAS mRNA] (PMID 36905866)
- ginsenoside Re inhibits the reaction [the compound results in increased expression of FAS mRNA] (PMID 21971952)
- [imidacloprid co-treated with the compound] results in increased expression of FAS mRNA (PMID 33487623)
- lactucin affects the reaction [the compound affects the expression of FAS protein] (PMID 32023857)
- NFE2L2 protein affects the reaction [Escin inhibits the reaction [the compound results in increased expression of FAS mRNA]] (PMID 36905866)
- [perfluorohexanesulfonic acid co-treated with the compound co-treated with Dietary Carbohydrates] results in increased expression of FAS mRNA (PMID 32991729)
- [perfluorooctane sulfonic acid co-treated with the compound co-treated with Dietary Carbohydrates] results in increased expression of FAS mRNA (PMID 32991729)
- Plant Oils inhibits the reaction [the compound results in increased expression of FAS mRNA] (PMID 30597221)
- torularhodin inhibits the reaction [the compound results in increased expression of FAS protein] (PMID 36234935)
- [the compound co-treated with Choline deficiency] results in increased expression of FASL protein (PMID 29246445)
- PANX1 gene mutant form inhibits the reaction [[the compound co-treated with Choline deficiency] results in increased expression of FASL protein] (PMID 29246445)
- 1-Deoxynojirimycin inhibits the reaction [the compound results in increased expression of FASN mRNA] (PMID 25445511)
- 2,4,5,2',4',5'-hexachlorobiphenyl promotes the reaction [the compound results in increased expression of FASN mRNA] (PMID 23618531)
- 7,14-dihydroxydocosa-4,8,10,12,16,19-hexaenoic acid inhibits the reaction [the compound results in increased expression of FASN protein] (PMID 29414781)
- acanthoic acid inhibits the reaction [the compound results in increased expression of FASN mRNA] (PMID 31421115)
- Acrylamide promotes the reaction [the compound results in increased expression of FASN protein] (PMID 30409764)
- alisol B inhibits the reaction [[the compound co-treated with Carbon Tetrachloride] results in increased expression of FASN mRNA] (PMID 35745142)
- [azoxystrobin co-treated with the compound] affects the expression of FASN mRNA (PMID 24726979)
- bisphenol A promotes the reaction [the compound results in increased expression of FASN mRNA] (PMID 33265944)
- [Catechin co-treated with the compound] affects the expression of FASN mRNA (PMID 25861419)
- Coptidis rhizoma extract inhibits the reaction [the compound results in increased expression of FASN mRNA] (PMID 38103844)
- Coptidis rhizoma extract inhibits the reaction [the compound results in increased expression of FASN protein] (PMID 38103844)
- [the compound co-treated with 2,2',4,4'-tetrabromodiphenyl ether] results in increased expression of FASN mRNA (PMID 29523931)
- [the compound co-treated with 5-aminoisoquinolinone] results in decreased expression of FASN mRNA (PMID 27984176)
- [the compound co-treated with aroclor 1260] results in decreased expression of FASN mRNA (PMID 24998970)
- [the compound co-treated with bisphenol AF] results in increased expression of FASN mRNA (PMID 36632902)
- [the compound co-treated with bisphenol F] results in increased expression of FASN mRNA (PMID 36632902)
- [the compound co-treated with Carbon Tetrachloride] results in increased expression of FASN mRNA (PMID 35745142)
- [the compound co-treated with Choline deficiency] results in increased expression of FASN mRNA (PMID 29246445)
- [the compound co-treated with Dichlorodiphenyl Dichloroethylene] results in decreased expression of FASN mRNA (PMID 25541407)
- [the compound co-treated with Dietary Sucrose] results in decreased expression of FASN mRNA (PMID 28433925)
- [the compound co-treated with Dietary Sucrose] results in increased expression of FASN mRNA (PMID 21462320, 31273855)
- [the compound co-treated with Diethylhexyl Phthalate] results in increased expression of FASN mRNA (PMID 38199361)
- [the compound co-treated with ganoderic acid A] affects the expression of FASN mRNA (PMID 29852127)
- [the compound co-treated with IFNA2 protein alternative form] affects the expression of FASN mRNA (PMID 31299271)
- [the compound co-treated with N-(oxo-5,6-dihydrophenanthridin-2-yl)-N,N-dimethylacetamide hydrochloride] results in decreased expression of FASN mRNA (PMID 27984176)
- [the compound co-treated with olaparib] results in decreased expression of FASN mRNA (PMID 27984176)
- [the compound co-treated with Streptozocin] results in decreased expression of FASN mRNA (PMID 27769711)
- [the compound co-treated with Streptozocin] results in increased expression of FASN mRNA (PMID 29988851, 33812996)
- the compound promotes the reaction [2,4,5,2',4',5'-hexachlorobiphenyl results in increased expression of FASN mRNA] (PMID 23618531)
- esculetin promotes the reaction [[the compound co-treated with Streptozocin] results in decreased expression of FASN mRNA] (PMID 27769711)
- FGF15 gene mutant form inhibits the reaction [the compound results in decreased expression of FASN mRNA] (PMID 28673684)
- gastrodin inhibits the reaction [the compound results in increased expression of FASN mRNA] (PMID 26634892)
- Glucagon analog inhibits the reaction [[the compound co-treated with Streptozocin] results in increased expression of FASN mRNA] (PMID 29988851)
- herbacetin inhibits the reaction [the compound results in increased activity of FASN protein] (PMID 29653099)
- imeglimin inhibits the reaction [[NG-Nitroarginine Methyl Ester co-treated with the compound] results in increased expression of FASN mRNA] (PMID 34375928)
- Liraglutide inhibits the reaction [the compound results in increased expression of FASN mRNA] (PMID 35565866)
- [Methionine deficiency co-treated with Choline deficiency co-treated with the compound] results in increased expression of FASN mRNA (PMID 31678261)
- naringin inhibits the reaction [the compound results in increased expression of FASN mRNA] (PMID 22198281)
- neohesperidin inhibits the reaction [the compound results in increased expression of FASN mRNA] (PMID 32759940)
- NFE2L2 protein affects the reaction [the compound results in increased expression of FASN mRNA] (PMID 27311796)
- [NG-Nitroarginine Methyl Ester co-treated with the compound] results in increased expression of FASN mRNA (PMID 34375928)
- N-(oxo-5,6-dihydrophenanthridin-2-yl)-N,N-dimethylacetamide hydrochloride inhibits the reaction [[the compound co-treated with Dietary Sucrose] results in increased expression of FASN mRNA] (PMID 31273855)
- nuciferine inhibits the reaction [the compound results in increased expression of FASN mRNA] (PMID 35565866, 35755273, 38006352)
- nuciferine inhibits the reaction [the compound results in increased expression of FASN protein] (PMID 38006352)
- NUS1 protein inhibits the reaction [[the compound co-treated with Streptozocin] results in increased expression of FASN mRNA] (PMID 33812996)
- PANX1 gene mutant form inhibits the reaction [[the compound co-treated with Choline deficiency] results in increased expression of FASN mRNA] (PMID 29246445)
- Plant Extracts inhibits the reaction [the compound results in increased expression of FASN mRNA] (PMID 22967722, 30713255)
- Plant Extracts inhibits the reaction [the compound results in increased expression of FASN protein] (PMID 30713255)
- [Plant Preparations co-treated with the compound] affects the expression of FASN mRNA (PMID 25861419)
- PPARGC1B protein promotes the reaction [the compound results in increased expression of FASN mRNA] (PMID 17932310)
- puerarin inhibits the reaction [[the compound co-treated with Dietary Sucrose] results in increased expression of FASN mRNA] (PMID 31273855)
- Quercetin inhibits the reaction [[the compound co-treated with Dietary Sucrose] results in increased expression of FASN mRNA] (PMID 21462320)
- Quercetin inhibits the reaction [the compound results in increased expression of FASN mRNA] (PMID 22447684, 24025686)
- Quercetin inhibits the reaction [the compound results in increased expression of FASN protein] (PMID 22447684)
- RALBP1 protein affects the reaction [the compound results in increased expression of FASN protein] (PMID 23821548)
- Rimonabant inhibits the reaction [the compound results in decreased expression of FASN mRNA] (PMID 19030233)
- tectorigenin inhibits the reaction [the compound results in increased expression of FASN mRNA] (PMID 35390440)
- tectorigenin inhibits the reaction [the compound results in increased expression of FASN protein] (PMID 35390440)
- Tetrachlorodibenzodioxin inhibits the reaction [the compound results in increased expression of FASN mRNA] (PMID 27713108)
- Trichloroethylene promotes the reaction [the compound affects the expression of FASN mRNA] (PMID 29669109)
- 3-(4-(4-(3-methyl-1-phenyl-1H-pyrazol-5-yl)piperazin-1-yl)pyrrolidin-2-ylcarbonyl)thiazolidine affects the reaction [[the compound co-treated with Sodium Glutamate] affects the expression of FASN1 mRNA] (PMID 26670228)
- [the compound co-treated with Sodium Glutamate] affects the expression of FASN1 mRNA (PMID 26670228)
- [Streptozocin co-treated with the compound co-treated with Diethylhexyl Phthalate] results in increased expression of FAXC mRNA (PMID 33484791)
- [the compound co-treated with Dietary Sucrose] results in decreased expression of FBN1 protein (PMID 39910959)
- [the compound co-treated with Dietary Sucrose] results in decreased expression of FBN2 protein (PMID 39910959)
- 4-(4-fluorophenyl)sulfonyl-5-methylthio-2-phenyloxazole analog inhibits the reaction [the compound results in increased expression of FBP1 mRNA] (PMID 29650965)
- [1-Deoxynojirimycin co-treated with Polysaccharides] inhibits the reaction [[the compound co-treated with Streptozocin] results in increased expression of FBP2 protein] (PMID 25446853)
- [the compound co-treated with Streptozocin] results in increased expression of FBP2 protein (PMID 25446853)
- [INSR protein affects the susceptibility to the compound] which affects the expression of FBP2 mRNA (PMID 34801552)
- 3,4,3',4'-tetrachlorobiphenyl inhibits the reaction [the compound results in increased expression of FBXL4 mRNA] (PMID 19467301)
- Rimonabant inhibits the reaction [the compound results in increased expression of FBXL5 mRNA] (PMID 19030233)
- Quercetin inhibits the reaction [the compound results in increased expression of FBXO32 mRNA] (PMID 25614714)
- Rimonabant inhibits the reaction [the compound results in decreased expression of FBXW7 mRNA] (PMID 19030233)
- [the compound co-treated with Choline deficiency] results in increased expression of FCER1G mRNA (PMID 29246445)
- PANX1 gene mutant form inhibits the reaction [[the compound co-treated with Choline deficiency] results in increased expression of FCER1G mRNA] (PMID 29246445)
- xiongshao inhibits the reaction [the compound results in increased expression of FCGR3A protein] (PMID 21611899)
- 3,4,3',4'-tetrachlorobiphenyl inhibits the reaction [the compound results in increased expression of FCGRT mRNA] (PMID 19467301)
- [the compound co-treated with Dietary Sucrose] results in decreased expression of FDFT1 mRNA (PMID 28433925)
- Quercetin inhibits the reaction [the compound results in increased expression of FDFT1 mRNA] (PMID 22447684)
- [the compound co-treated with Dietary Sucrose] results in decreased expression of FDPS mRNA (PMID 28433925)
- [the compound co-treated with ganoderic acid A] affects the expression of FDPS mRNA (PMID 29852127)
- [the compound co-treated with Lovastatin] affects the expression of FDPS mRNA (PMID 29852127)
- 3,4,3',4'-tetrachlorobiphenyl inhibits the reaction [the compound results in increased expression of FECH mRNA] (PMID 19467301)
- FECH affects the susceptibility to the compound (PMID 17600043)
- Rimonabant inhibits the reaction [the compound results in decreased expression of FEM1A mRNA] (PMID 19030233)
- Rimonabant inhibits the reaction [the compound results in increased expression of FERMT2 mRNA] (PMID 19030233)
- [the compound co-treated with Dietary Sucrose co-treated with 9,10-Dimethyl-1,2-benzanthracene] results in decreased expression of FETUB protein (PMID 39910959)
- the compound affects the reaction [FFAR1 protein affects the expression of HSPA1A mRNA] (PMID 37217659)
- the compound affects the reaction [FFAR1 protein affects the expression of HSPA1B mRNA] (PMID 37217659)
- the compound affects the reaction [FFAR1 protein affects the expression of JUN mRNA] (PMID 37217659)
- FFAR1 protein affects the reaction [the compound results in increased expression of INS1 protein] (PMID 37217659)
- FFAR1 protein affects the susceptibility to the compound (PMID 37217659)
- [FFAR1 protein affects the susceptibility to the compound] affects the reaction [Glucose results in increased secretion of INS1 protein] (PMID 37217659)
- Dabigatran inhibits the reaction [the compound results in increased cleavage of [FGA protein binds to FGB protein binds to FGG protein]] (PMID 25138021)
- the compound results in increased cleavage of [FGA protein binds to FGB protein binds to FGG protein] (PMID 25138021)
- GSK5182 inhibits the reaction [the compound results in increased expression of FGA mRNA] (PMID 30019168)
- GSK5182 inhibits the reaction [the compound results in increased expression of FGB mRNA] (PMID 30019168)
- 3,4,3',4'-tetrachlorobiphenyl inhibits the reaction [the compound results in increased expression of FGF1 mRNA] (PMID 19467301)
- Rimonabant inhibits the reaction [the compound results in increased expression of FGF1 mRNA] (PMID 19030233)
- [caffeic acid phenethyl ester co-treated with the compound] results in decreased expression of FGF15 mRNA (PMID 28223344)
- [the compound co-treated with Streptozocin] results in increased expression of FGF15 mRNA (PMID 29382564)
- [the compound co-treated with Streptozocin] results in increased expression of FGF15 protein (PMID 29382564)
- [GW 4064 co-treated with the compound] results in decreased expression of FGF15 mRNA (PMID 28223344)
- GW 4064 inhibits the reaction [[caffeic acid phenethyl ester co-treated with the compound] results in decreased expression of FGF15 mRNA] (PMID 28223344)
- Diethylhexyl Phthalate promotes the reaction [[Streptozocin co-treated with the compound co-treated with Dietary Sugars] results in increased expression of FGF17 mRNA] (PMID 32303808)
- [Streptozocin co-treated with the compound co-treated with Dietary Sugars] results in increased expression of FGF17 mRNA (PMID 32303808)
- [2,4-Dinitrophenol co-treated with the compound] affects the expression of FGF21 mRNA (PMID 24872412)
- 7,14-dihydroxydocosa-4,8,10,12,16,19-hexaenoic acid inhibits the reaction [the compound results in decreased secretion of FGF21 protein] (PMID 29414781)
- Cannabidiol analog inhibits the reaction [the compound results in increased expression of FGF21 mRNA] (PMID 30382123)
- [the compound co-treated with Streptozocin] results in decreased expression of FGF21 mRNA (PMID 30129056)
- [the compound co-treated with Streptozocin] results in increased expression of and results in increased secretion of FGF21 protein (PMID 29988851)
- [Diethylhexyl Phthalate co-treated with the compound] results in decreased expression of FGF21 mRNA (PMID 34303773)
- Glucagon analog promotes the reaction [[the compound co-treated with Streptozocin] results in increased expression of and results in increased secretion of FGF21 protein] (PMID 29988851)
- Liraglutide inhibits the reaction [the compound results in decreased secretion of FGF21 protein] (PMID 35565866)
- neohesperidin promotes the reaction [the compound results in increased expression of FGF21 protein] (PMID 28554169)
- nuciferine inhibits the reaction [[the compound co-treated with Streptozocin] results in decreased expression of FGF21 mRNA] (PMID 30129056)
- nuciferine inhibits the reaction [the compound results in decreased secretion of FGF21 protein] (PMID 35565866)
- [Streptozocin co-treated with the compound] results in increased expression of FGF21 mRNA (PMID 29127188)
- [the compound co-treated with Dietary Sucrose] results in decreased expression of FGFR4 mRNA (PMID 28433925)
- GSK5182 inhibits the reaction [the compound results in increased expression of FGG mRNA] (PMID 30019168)
- Resveratrol inhibits the reaction [the compound affects the expression of FGL1 mRNA] (PMID 17086191)
- [the compound co-treated with Dietary Sucrose] results in increased expression of FH protein (PMID 39910959)
- [the compound co-treated with Dietary Sucrose] results in decreased expression of FHL1 protein (PMID 39910959)
- [the compound co-treated with Dietary Sucrose] results in decreased expression of FHL3 protein (PMID 39910959)
- carnosol inhibits the reaction [the compound results in increased expression of FIS1 protein] (PMID 34678374)
- [the compound co-treated with Streptozocin] results in increased expression of FIS1 mRNA (PMID 33812996)
- 3,4,3',4'-tetrachlorobiphenyl inhibits the reaction [the compound results in increased expression of FKBP5 mRNA] (PMID 19467301)
- [Streptozocin co-treated with the compound co-treated with Diethylhexyl Phthalate] results in increased expression of FLACC1 mRNA (PMID 33484791)
- [the compound co-treated with Dietary Sucrose] results in increased expression of FMO2 mRNA (PMID 28433925)
- 3,4,3',4'-tetrachlorobiphenyl inhibits the reaction [the compound results in increased expression of FMO5 mRNA] (PMID 19467301)
- [the compound co-treated with Dietary Sucrose] results in increased expression of FMO5 mRNA (PMID 28433925)
- Rimonabant inhibits the reaction [the compound results in increased expression of FMR1 mRNA] (PMID 19030233)
- [[Cadmium Chloride results in increased abundance of Cadmium] which co-treated with the compound] results in increased expression of FN1 protein (PMID 30912652)
- [the compound co-treated with Cadmium] results in increased expression of FN1 protein (PMID 34875320)
- [the compound co-treated with Streptozocin] results in increased expression of FN1 protein (PMID 34310909)
- HDAC3 protein affects the reaction [[Streptozocin co-treated with the compound] results in increased expression of FN1 protein] (PMID 27292126)
- KLF15 gene mutant form promotes the reaction [[the compound co-treated with Streptozocin] results in increased expression of FN1 protein] (PMID 34310909)
- [oxybenzone co-treated with the compound analog co-treated with the compound] results in decreased expression of FN1 mRNA (PMID 38387520)
- [sodium arsenite results in increased abundance of Arsenic] promotes the reaction [the compound results in increased expression of FN1 protein] (PMID 31238026)
- [[sodium arsenite results in increased abundance of Arsenic] which co-treated with the compound] results in increased expression of FN1 mRNA (PMID 31238026)
- [[sodium arsenite results in increased abundance of Arsenic] which co-treated with the compound] results in increased expression of FN1 protein (PMID 31238026)
- [Streptozocin co-treated with the compound] results in increased expression of FN1 protein (PMID 27292126)
- 3,4,3',4'-tetrachlorobiphenyl inhibits the reaction [the compound results in increased expression of FN3K mRNA] (PMID 19467301)
- [the compound co-treated with Dietary Sucrose] results in decreased expression of FNBP1 protein (PMID 39910959)
- Rimonabant inhibits the reaction [the compound results in increased expression of FNDC3B mRNA] (PMID 19030233)
- Metformin inhibits the reaction [the compound results in decreased expression of FNDC5 mRNA] (PMID 36375515)
- Metformin inhibits the reaction [the compound results in decreased expression of FNDC5 protein] (PMID 36375515)
- 3,4,3',4'-tetrachlorobiphenyl inhibits the reaction [the compound results in increased expression of FNIP1 mRNA] (PMID 19467301)
- Quercetin inhibits the reaction [the compound results in decreased expression of FNTA mRNA] (PMID 22447684)
- AM 251 inhibits the reaction [the compound results in increased expression of FOS protein] (PMID 27071101)
- Diethylhexyl Phthalate inhibits the reaction [[Streptozocin co-treated with the compound] results in decreased expression of FOSB mRNA] (PMID 33484791)
- [Streptozocin co-treated with the compound] results in decreased expression of FOSB mRNA (PMID 33484791)
- 3,4,3',4'-tetrachlorobiphenyl inhibits the reaction [the compound results in increased expression of FOXA3 mRNA] (PMID 19467301)
- [the compound co-treated with Resveratrol] results in increased expression of FOXC2 mRNA (PMID 29197120)
- 3,4,3',4'-tetrachlorobiphenyl inhibits the reaction [the compound results in increased expression of FOXO1 mRNA] (PMID 19467301)
- AM 251 inhibits the reaction [the compound results in decreased phosphorylation of FOXO1 protein] (PMID 26847930)
- bardoxolone methyl inhibits the reaction [the compound results in increased expression of and results in decreased phosphorylation of FOXO1 protein] (PMID 27417254)
- the compound results in increased expression of and results in decreased phosphorylation of FOXO1 protein (PMID 27417254, 36828244)
- imeglimin inhibits the reaction [[NG-Nitroarginine Methyl Ester co-treated with the compound] results in increased expression of FOXO1 mRNA] (PMID 34375928)

Compound: Dietary Fats (MeSH D004041)
